MNXR132522: retinol O-fatty-acyltransferase

Reaction: hexadecanoyl-CoA + 11-cis-retinol = all-trans-retinyl hexadecanoate + CoA
Mass and charge balanced.
EC numbers: 2.3.1.76 (retinol O-fatty-acyltransferase)

The same reaction in each source database:
- SABIO-RK 13991: Palmitoyl-CoA + 11-cis-Retinol = Coenzyme A + All-trans-Retinyl palmitate
